EC 2.3.2.9: agaritine gamma-glutamyltransferase

Reaction catalysed:
- agaritine + acceptor = 4-hydroxymethylphenylhydrazine + gamma-L-glutamyl-acceptor
Comments:
- 4-hydroxyaniline, cyclohexylamine, 1-naphthylhydrazine and similar compounds can act as acceptors.
- Also catalyzes the hydrolysis of agaritine.
Class: Transferases (EC 2.-.-.-) > Acyltransferases (EC 2.3.-.-) > Aminoacyltransferases (EC 2.3.2.-)
